Organism: Saccharomyces cerevisiae S288C
Assembly: Heterotetramer

Components:
TPK3 (cAMP-dependent protein kinase type 3, UniProt P05986), 1 copy
TPK2 (cAMP-dependent protein kinase type 2, UniProt P06245), 1 copy
BCY1 (cAMP-dependent protein kinase regulatory subunit, UniProt P07278), 2 copies

Evidence: biological system reconstruction evidence based on inference from background scientific knowledge used in manual assertion (ECO:0005547)
References: PMID 3037314

Complex: cAMP-dependent protein kinase complex variant 6
Complex Portal accession: CPX-574
Also called: PKA complex; cyclic AMP-dependent protein kinase complex

Inactive form of the cAMP-dependent protein kinase which assembles when cAMP concentrations are low. Exists as a tetramer composed of two catalytic subunits and two regulatory subunits. When cAMP concentrations are high, the nucleotide binds to the inhibitory BCY1 subunits, causing dissociation from and activation of the catalytic subunits.

Gene Ontology: cAMP-dependent protein kinase regulator activity (GO:0008603); cAMP-dependent protein kinase complex (GO:0005952)